One subsystem of Published model iPP668, a genome-scale metabolic model of an organism that the file does not name: 10 reactions.
The model file names no subsystems; reactions are grouped by the subsystem or pathway that their identifiers have in BiGG, VMH, KEGG or MetaCyc, so a group may be only a fragment of its pathway.

1. Acetyl CoA C acetyltransferase  mitochondrial, EC 2.3.1.9
   2 accoa -> aacoa + coa  (mitochondria)

2. Aldehyde dehydrogenase  indole 3 acetaldehyde  NAD   mitochondrial, EC 1.2.1.3
   h2o + id3acald + nad -> 2 h + ind3ac + nadh  (mitochondria)

3. L Tryptophanoxygen 2 3 oxidoreductase  decyclizing, EC 1.13.11.11, 1.13.11.52
   o2 + trp-L -> Lfmkynr  (cytoplasm)

4. N Formyl L kynurenine amidohydrolase, EC 3.5.1.9
   Lfmkynr + h2o -> Lkynr + for + h  (cytoplasm)

5. Kynureninase, EC 3.7.1.3
   Lkynr + h2o -> ala-L + anth + h  (cytoplasm)

6. Kynurenine 3 monooxygenase, EC 1.14.13.9
   Lkynr + h + nadph + o2 -> h2o + hLkynr + nadp  (cytoplasm)

7. 3 Hydroxy L kynurenine hydrolase, EC 3.7.1.3
   h2o + hLkynr -> 3hanthrn + ala-L  (cytoplasm)

8. 3 hydroxyanthranilate 3 4 dioxygenase, EC 1.13.11.6
   3hanthrn + o2 -> cmusa + h  (cytoplasm)

9. Quinolinate Synthase  Eukaryotic
   cmusa -> h2o + h + quln  (cytoplasm)

10. Tryptophan transaminase, EC 2.6.1.27
   akg + trp-L <-> glu-L + indpyr  (cytoplasm)

Subsystem: Tryptophan metabolism